Curated chemical-gene interactions, Comparative Toxicogenomics Database (part 10 of 22)
Organism: Rattus norvegicus

- NGF protein inhibits the reaction [Quercetin inhibits the reaction [the compound deficiency results in increased phosphorylation of NTRK1 protein]] (PMID 26476374)
- panaxydol promotes the reaction [the compound deficiency results in increased expression of NGF mRNA] (PMID 18541227)
- [the compound deficiency co-treated with Blood Glucose deficiency] results in increased expression of NKAP mRNA (PMID 30611788)
- Streptozocin promotes the reaction [[the compound deficiency co-treated with Blood Glucose deficiency] results in increased expression of NKAP mRNA] (PMID 30611788)
- [the compound deficiency co-treated with Blood Glucose deficiency co-treated with Particulate Matter] results in decreased expression of NLRC5 mRNA (PMID 33729688)
- [the compound deficiency co-treated with Blood Glucose deficiency co-treated with Particulate Matter] results in increased expression of NLRP12 mRNA (PMID 33729688)
- [dan-shen root extract co-treated with Andrographis paniculata extract] inhibits the reaction [[the compound deficiency co-treated with Blood Glucose deficiency co-treated with Particulate Matter] results in increased expression of NLRP3 mRNA] (PMID 33729688)
- [dan-shen root extract co-treated with Andrographis paniculata extract] inhibits the reaction [[the compound deficiency co-treated with Blood Glucose deficiency co-treated with Particulate Matter] results in increased expression of NLRP3 protein] (PMID 33729688)
- diosmetin inhibits the reaction [[the compound deficiency co-treated with Glucose deficiency] results in increased expression of NLRP3 protein] (PMID 35191607)
- [the compound deficiency co-treated with Blood Glucose deficiency co-treated with Particulate Matter] results in increased expression of NLRP3 mRNA (PMID 33729688)
- [the compound deficiency co-treated with Blood Glucose deficiency co-treated with Particulate Matter] results in increased expression of NLRP3 protein (PMID 33729688)
- [the compound deficiency co-treated with Blood Glucose deficiency] results in increased expression of NLRP3 mRNA (PMID 26464617)
- [the compound deficiency co-treated with Blood Glucose deficiency] results in increased expression of NLRP3 protein (PMID 26464617)
- [the compound deficiency co-treated with Glucose deficiency] results in increased expression of NLRP3 protein (PMID 35191607)
- Resveratrol inhibits the reaction [[the compound deficiency co-treated with Blood Glucose deficiency] results in increased expression of NLRP3 mRNA] (PMID 26464617)
- Resveratrol inhibits the reaction [[the compound deficiency co-treated with Blood Glucose deficiency] results in increased expression of NLRP3 protein] (PMID 26464617)
- [the compound deficiency co-treated with Blood Glucose deficiency co-treated with Particulate Matter] results in increased expression of NOCT mRNA (PMID 33729688)
- NOL6 protein results in decreased susceptibility to [the compound deficiency co-treated with Glucose deficiency] (PMID 21124846)
- [the compound deficiency co-treated with Blood Glucose deficiency co-treated with Particulate Matter] results in increased expression of NOP2 mRNA (PMID 33729688)
- [Blood Glucose deficiency co-treated with the compound deficiency] results in increased expression of NOS2 protein (PMID 29560022)
- cardamonin inhibits the reaction [[the compound deficiency co-treated with Blood Glucose deficiency] results in increased expression of NOS2 mRNA] (PMID 28966130)
- Ethanol promotes the reaction [[[the compound deficiency co-treated with Blood Glucose deficiency] co-treated with [the compound co-treated with Blood Glucose]] results in increased expression of NOS2 mRNA] (PMID 26747958)
- Ethanol promotes the reaction [[[the compound deficiency co-treated with Blood Glucose deficiency] co-treated with [the compound co-treated with Blood Glucose]] results in increased expression of NOS2 protein] (PMID 26747958)
- Hemin inhibits the reaction [[[[the compound deficiency co-treated with Blood Glucose deficiency] co-treated with [the compound co-treated with Blood Glucose]] co-treated with Ethanol] results in increased expression of NOS2 mRNA] (PMID 26747958)
- Hemin inhibits the reaction [[[[the compound deficiency co-treated with Blood Glucose deficiency] co-treated with [the compound co-treated with Blood Glucose]] co-treated with Ethanol] results in increased expression of NOS2 protein] (PMID 26747958)
- Hemin inhibits the reaction [[[the compound deficiency co-treated with Blood Glucose deficiency] co-treated with [the compound co-treated with Blood Glucose]] results in increased expression of NOS2 mRNA] (PMID 26747958)
- Hemin inhibits the reaction [[[the compound deficiency co-treated with Blood Glucose deficiency] co-treated with [the compound co-treated with Blood Glucose]] results in increased expression of NOS2 protein] (PMID 26747958)
- HU 308 inhibits the reaction [[Blood Glucose deficiency co-treated with the compound deficiency] results in increased expression of NOS2 protein] (PMID 29560022)
- iodopravadoline inhibits the reaction [peoniflorin inhibits the reaction [[Blood Glucose deficiency co-treated with the compound deficiency] results in increased expression of NOS2 protein]] (PMID 29560022)
- iodopravadoline promotes the reaction [[Blood Glucose deficiency co-treated with the compound deficiency] results in increased expression of NOS2 protein] (PMID 29560022)
- N-(N-(3,5-difluorophenacetyl)alanyl)phenylglycine tert-butyl ester inhibits the reaction [the compound deficiency results in increased expression of NOS2 mRNA] (PMID 24223152)
- [the compound co-treated with Glucose] promotes the reaction [[the compound deficiency co-treated with Glucose deficiency] results in increased expression of NOS2 protein] (PMID 23061969)
- [[[[the compound deficiency co-treated with Blood Glucose deficiency] co-treated with [the compound co-treated with Blood Glucose]] co-treated with Ethanol] co-treated with zinc protoporphyrin] results in increased expression of NOS2 mRNA (PMID 26747958)
- [[[[the compound deficiency co-treated with Blood Glucose deficiency] co-treated with [the compound co-treated with Blood Glucose]] co-treated with Ethanol] co-treated with zinc protoporphyrin] results in increased expression of NOS2 protein (PMID 26747958)
- [[[the compound deficiency co-treated with Blood Glucose deficiency] co-treated with [the compound co-treated with Blood Glucose]] co-treated with Ethanol] results in increased expression of NOS2 mRNA (PMID 26747958)
- [[[the compound deficiency co-treated with Blood Glucose deficiency] co-treated with [the compound co-treated with Blood Glucose]] co-treated with Ethanol] results in increased expression of NOS2 protein (PMID 26747958)
- [[the compound deficiency co-treated with Blood Glucose deficiency] co-treated with [the compound co-treated with Blood Glucose]] results in increased expression of NOS2 mRNA (PMID 26747958)
- [[the compound deficiency co-treated with Blood Glucose deficiency] co-treated with [the compound co-treated with Blood Glucose]] results in increased expression of NOS2 protein (PMID 26747958)
- [the compound deficiency co-treated with Blood Glucose deficiency co-treated with Particulate Matter] results in increased expression of NOS2 mRNA (PMID 33729688)
- [the compound deficiency co-treated with Blood Glucose deficiency] results in increased expression of NOS2 mRNA (PMID 28966130)
- [the compound deficiency co-treated with Blood Glucose deficiency] results in increased expression of NOS2 protein (PMID 25214260)
- [the compound deficiency co-treated with Glucose deficiency] results in increased expression of NOS2 protein (PMID 23061969)
- the compound inhibits the reaction [Paraquat results in increased expression of NOS2 protein] (PMID 26722498)
- peoniflorin inhibits the reaction [[Blood Glucose deficiency co-treated with the compound deficiency] results in increased expression of NOS2 protein] (PMID 29560022)
- Resveratrol inhibits the reaction [the compound deficiency results in increased expression of NOS2 mRNA] (PMID 21914476)
- Resveratrol inhibits the reaction [the compound deficiency results in increased expression of NOS2 protein] (PMID 21914476)
- RSVA314 inhibits the reaction [[the compound deficiency co-treated with Blood Glucose deficiency] results in increased expression of NOS2 protein] (PMID 25214260)
- RSVA405 inhibits the reaction [[the compound deficiency co-treated with Blood Glucose deficiency] results in increased expression of NOS2 protein] (PMID 25214260)
- zinc protoporphyrin promotes the reaction [[[the compound deficiency co-treated with Blood Glucose deficiency] co-treated with [the compound co-treated with Blood Glucose]] results in increased expression of NOS2 mRNA] (PMID 26747958)
- zinc protoporphyrin promotes the reaction [[[the compound deficiency co-treated with Blood Glucose deficiency] co-treated with [the compound co-treated with Blood Glucose]] results in increased expression of NOS2 protein] (PMID 26747958)
- cardamonin inhibits the reaction [[the compound deficiency co-treated with Blood Glucose deficiency] results in decreased expression of NOS3 mRNA] (PMID 28966130)
- [Diethylhexyl Phthalate co-treated with the compound] results in decreased expression of NOS3 mRNA (PMID 28576411)
- [the compound deficiency co-treated with Blood Glucose deficiency] results in decreased expression of NOS3 mRNA (PMID 28966130)
- the compound deficiency results in increased expression of and results in increased phosphorylation of NOS3 protein (PMID 25931318)
- sarpogrelate promotes the reaction [the compound deficiency results in increased expression of NOS3 protein] (PMID 25931318)
- tanshinone inhibits the reaction [the compound deficiency results in decreased expression of NOS3 protein] (PMID 28985491)
- [the compound deficiency co-treated with Blood Glucose deficiency co-treated with Particulate Matter] results in increased expression of NOTCH2 mRNA (PMID 33729688)
- Quercetin inhibits the reaction [the compound deficiency results in increased expression of NOTCH4 mRNA] (PMID 26476374)
- BQ 788 inhibits the reaction [the compound deficiency results in increased expression of NOX1 mRNA] (PMID 34478853)
- BQ 788 inhibits the reaction [the compound deficiency results in increased expression of NOX1 protein] (PMID 34478853)
- cyclo(Trp-Asp-Pro-Val-Leu) inhibits the reaction [the compound deficiency results in increased expression of NOX1 protein] (PMID 34478853)
- Antigen-Antibody Complex inhibits the reaction [[the compound deficiency co-treated with Glucose deficiency] results in increased expression of NOX4 mRNA] (PMID 29702141)
- BQ 788 inhibits the reaction [the compound deficiency results in increased expression of NOX4 mRNA] (PMID 34478853)
- BQ 788 inhibits the reaction [the compound deficiency results in increased expression of NOX4 protein] (PMID 34478853)
- [the compound deficiency co-treated with Glucose deficiency] results in increased expression of NOX4 mRNA (PMID 29702141)
- Resveratrol inhibits the reaction [the compound deficiency results in increased expression of NOX4 mRNA] (PMID 24492474)
- Resveratrol inhibits the reaction [the compound deficiency results in increased expression of NOX4 protein] (PMID 24492474)
- saxagliptin inhibits the reaction [the compound deficiency results in increased expression of NOX4 mRNA] (PMID 31629700)
- saxagliptin inhibits the reaction [the compound deficiency results in increased expression of NOX4 protein] (PMID 31629700)
- [Semaxinib co-treated with the compound deficiency] results in increased expression of NOX4 mRNA (PMID 24947524)
- [Semaxinib co-treated with the compound deficiency] results in decreased expression of NOXA1 mRNA (PMID 24947524)
- [Semaxinib co-treated with the compound deficiency] results in decreased expression of NOXO1 mRNA (PMID 24947524)
- [the compound deficiency co-treated with Blood Glucose deficiency co-treated with Particulate Matter] results in increased expression of NPAS2 mRNA (PMID 33729688)
- [the compound deficiency co-treated with Blood Glucose deficiency co-treated with Particulate Matter] results in increased expression of NPPA mRNA (PMID 33729688)
- [Phenylephrine co-treated with the compound deficiency] results in increased expression of NPPA mRNA (PMID 11042672)
- Tea inhibits the reaction [the compound deficiency results in increased expression of NPPA protein] (PMID 29139225)
- [the compound deficiency co-treated with Blood Glucose deficiency co-treated with Particulate Matter] results in increased expression of NPPB mRNA (PMID 33729688)
- Resveratrol inhibits the reaction [the compound deficiency results in increased expression of NPPB mRNA] (PMID 24492474)
- [the compound deficiency co-treated with Blood Glucose deficiency co-treated with Particulate Matter] results in increased expression of NPTX1 mRNA (PMID 33729688)
- diosmetin promotes the reaction [[the compound deficiency co-treated with Blood Glucose deficiency] results in increased expression of NQO1 protein] (PMID 35191607)
- diosmetin promotes the reaction [[the compound deficiency co-treated with Glucose deficiency] results in increased expression of NQO1 mRNA] (PMID 35191607)
- diosmetin promotes the reaction [[the compound deficiency co-treated with Glucose deficiency] results in increased expression of NQO1 protein] (PMID 35191607)
- [[the compound deficiency co-treated with Blood Glucose deficiency] co-treated with [the compound co-treated with Blood Glucose]] results in increased expression of NQO1 protein (PMID 34217758, 34351043)
- [the compound deficiency co-treated with Blood Glucose deficiency] results in increased expression of NQO1 protein (PMID 35191607)
- [the compound deficiency co-treated with Glucose deficiency] results in decreased expression of NQO1 mRNA (PMID 29719095)
- [the compound deficiency co-treated with Glucose deficiency] results in increased expression of NQO1 mRNA (PMID 35191607)
- [the compound deficiency co-treated with Glucose deficiency] results in increased expression of NQO1 protein (PMID 35191607)
- [the compound deficiency co-treated with the compound] results in increased expression of NQO1 protein (PMID 34217758, 34351043)
- PHLDA3 protein inhibits the reaction [[[the compound deficiency co-treated with Blood Glucose deficiency] co-treated with [the compound co-treated with Blood Glucose]] results in increased expression of NQO1 protein] (PMID 34351043)
- PHLDA3 protein inhibits the reaction [[the compound deficiency co-treated with the compound] results in increased expression of NQO1 protein] (PMID 34351043)
- [the compound deficiency co-treated with Blood Glucose deficiency co-treated with Particulate Matter] results in decreased expression of NR1D2 mRNA (PMID 33729688)
- [the compound deficiency co-treated with Blood Glucose deficiency co-treated with Particulate Matter] results in increased expression of NR4A3 mRNA (PMID 33729688)
- [the compound deficiency co-treated with Blood Glucose deficiency co-treated with Particulate Matter] results in increased expression of NR5A2 mRNA (PMID 33729688)
- [the compound deficiency co-treated with Glucose deficiency] results in decreased expression of NRF1 protein (PMID 36806343)
- qishen yiqi inhibits the reaction [[the compound deficiency co-treated with Glucose deficiency] results in decreased expression of NRF1 protein] (PMID 36806343)
- [dan-shen root extract co-treated with Andrographis paniculata extract] inhibits the reaction [[the compound deficiency co-treated with Blood Glucose deficiency co-treated with Particulate Matter] results in decreased expression of NSD3 mRNA] (PMID 33729688)
- [the compound deficiency co-treated with Blood Glucose deficiency co-treated with Particulate Matter] results in decreased expression of NSD3 mRNA (PMID 33729688)
- GW 441756 inhibits the reaction [the compound deficiency results in increased phosphorylation of NTRK1 protein] (PMID 26476374)
- Quercetin inhibits the reaction [the compound deficiency results in increased expression of NTRK1 mRNA] (PMID 26476374)
- Quercetin inhibits the reaction [the compound deficiency results in increased phosphorylation of NTRK1 protein] (PMID 26476374)
- NUCB2 protein inhibits the reaction [the compound results in increased expression of TNF mRNA] (PMID 38511245)
- NUCB2 protein inhibits the reaction [the compound results in increased expression of TNF protein] (PMID 38511245)
- NUCB2 protein inhibits the reaction [the compound results in increased phosphorylation of RELA protein] (PMID 38511245)
- Quercetin inhibits the reaction [the compound deficiency results in decreased expression of NUCB2 mRNA] (PMID 26476374)
- [the compound deficiency co-treated with Blood Glucose deficiency co-treated with Particulate Matter] results in decreased expression of NUDT12 mRNA (PMID 33729688)
- [the compound deficiency co-treated with Blood Glucose deficiency co-treated with Particulate Matter] results in increased expression of NUDT6 mRNA (PMID 33729688)
- [dan-shen root extract co-treated with Andrographis paniculata extract] inhibits the reaction [[the compound deficiency co-treated with Blood Glucose deficiency co-treated with Particulate Matter] results in decreased expression of OAS1A mRNA] (PMID 33729688)
- [the compound deficiency co-treated with Blood Glucose deficiency co-treated with Particulate Matter] results in decreased expression of OAS1A mRNA (PMID 33729688)
- [dan-shen root extract co-treated with Andrographis paniculata extract] inhibits the reaction [[the compound deficiency co-treated with Blood Glucose deficiency co-treated with Particulate Matter] results in decreased expression of OAS1G mRNA] (PMID 33729688)
- [the compound deficiency co-treated with Blood Glucose deficiency co-treated with Particulate Matter] results in decreased expression of OAS1G mRNA (PMID 33729688)
- [dan-shen root extract co-treated with Andrographis paniculata extract] inhibits the reaction [[the compound deficiency co-treated with Blood Glucose deficiency co-treated with Particulate Matter] results in decreased expression of OAS1I mRNA] (PMID 33729688)
- [the compound deficiency co-treated with Blood Glucose deficiency co-treated with Particulate Matter] results in decreased expression of OAS1I mRNA (PMID 33729688)
- [dan-shen root extract co-treated with Andrographis paniculata extract] inhibits the reaction [[the compound deficiency co-treated with Blood Glucose deficiency co-treated with Particulate Matter] results in decreased expression of OAS2 mRNA] (PMID 33729688)
- [the compound deficiency co-treated with Blood Glucose deficiency co-treated with Particulate Matter] results in decreased expression of OAS2 mRNA (PMID 33729688)
- [dan-shen root extract co-treated with Andrographis paniculata extract] inhibits the reaction [[the compound deficiency co-treated with Blood Glucose deficiency co-treated with Particulate Matter] results in decreased expression of OASL mRNA] (PMID 33729688)
- [the compound deficiency co-treated with Blood Glucose deficiency co-treated with Particulate Matter] results in decreased expression of OASL mRNA (PMID 33729688)
- [dan-shen root extract co-treated with Andrographis paniculata extract] inhibits the reaction [[the compound deficiency co-treated with Blood Glucose deficiency co-treated with Particulate Matter] results in decreased expression of OASL2 mRNA] (PMID 33729688)
- [the compound deficiency co-treated with Blood Glucose deficiency co-treated with Particulate Matter] results in decreased expression of OASL2 mRNA (PMID 33729688)
- Lipopolysaccharides promotes the reaction [the compound deficiency results in decreased expression of OCLN protein] (PMID 23082119)
- prolinedithiocarbamate inhibits the reaction [Lipopolysaccharides promotes the reaction [the compound deficiency results in decreased expression of OCLN protein]] (PMID 23082119)
- prolinedithiocarbamate inhibits the reaction [the compound deficiency results in decreased expression of OCLN protein] (PMID 23082119)
- [the compound deficiency co-treated with Blood Glucose deficiency co-treated with Particulate Matter] results in decreased expression of OGN mRNA (PMID 33729688)
- [the compound deficiency co-treated with Blood Glucose deficiency co-treated with Particulate Matter] results in increased expression of OLR1 mRNA (PMID 33729688)
- [the compound deficiency co-treated with Glucose deficiency] results in increased cleavage of OPA1 protein (PMID 36806343)
- qishen yiqi inhibits the reaction [[the compound deficiency co-treated with Glucose deficiency] results in increased cleavage of OPA1 protein] (PMID 36806343)
- Sevoflurane inhibits the reaction [the compound deficiency results in decreased expression of OPA1 protein] (PMID 27684054)
- [the compound deficiency co-treated with Blood Glucose deficiency co-treated with Particulate Matter] results in increased expression of OSCAR mRNA (PMID 33729688)
- [the compound deficiency co-treated with Blood Glucose deficiency co-treated with Particulate Matter] results in increased expression of OSM mRNA (PMID 33729688)
- [the compound deficiency co-treated with Blood Glucose deficiency co-treated with Particulate Matter] results in increased expression of PADI4 mRNA (PMID 33729688)
- [the compound deficiency co-treated with Blood Glucose deficiency co-treated with Particulate Matter] results in increased expression of PAK1IP1 mRNA (PMID 33729688)
- diosmetin inhibits the reaction [[the compound deficiency co-treated with Glucose deficiency] results in increased expression of PARP1 protein modified form] (PMID 35191607)
- [N-(oxo-5,6-dihydrophenanthridin-2-yl)-N,N-dimethylacetamide hydrochloride affects the susceptibility to the compound deficiency] which results in increased expression of PARP1 protein (PMID 17131054)
- N-(oxo-5,6-dihydrophenanthridin-2-yl)-N,N-dimethylacetamide hydrochloride inhibits the reaction [[the compound deficiency co-treated with Blood Glucose deficiency] results in increased expression of PARP1 protein modified form] (PMID 25221900)
- [the compound deficiency co-treated with Blood Glucose deficiency] results in increased expression of PARP1 protein (PMID 29605020)
- [the compound deficiency co-treated with Blood Glucose deficiency] results in increased expression of PARP1 protein modified form (PMID 25221900, 29605020)
- [the compound deficiency co-treated with Glucose deficiency] results in increased cleavage of PARP1 protein (PMID 33225685)
- [the compound deficiency co-treated with Glucose deficiency] results in increased expression of PARP1 protein modified form (PMID 22639866, 35191607)
- Phenylephrine inhibits the reaction [the compound deficiency results in increased cleavage of PARP1 protein] (PMID 11042672)
- protosappanin A inhibits the reaction [[the compound deficiency co-treated with Glucose deficiency] results in increased cleavage of PARP1 protein] (PMID 33225685)
- [the compound deficiency co-treated with Blood Glucose deficiency co-treated with Particulate Matter] results in decreased expression of PARP10 mRNA (PMID 33729688)
- [the compound deficiency co-treated with Blood Glucose deficiency co-treated with Particulate Matter] results in decreased expression of PARP12 mRNA (PMID 33729688)
- [dan-shen root extract co-treated with Andrographis paniculata extract] inhibits the reaction [[the compound deficiency co-treated with Blood Glucose deficiency co-treated with Particulate Matter] results in decreased expression of PARP14 mRNA] (PMID 33729688)
- [the compound deficiency co-treated with Blood Glucose deficiency co-treated with Particulate Matter] results in decreased expression of PARP14 mRNA (PMID 33729688)
- [the compound deficiency co-treated with Blood Glucose deficiency co-treated with Particulate Matter] results in decreased expression of PARP9 mRNA (PMID 33729688)
- [dan-shen root extract co-treated with Andrographis paniculata extract] inhibits the reaction [[the compound deficiency co-treated with Blood Glucose deficiency co-treated with Particulate Matter] results in decreased expression of PARPBP mRNA] (PMID 33729688)
- [the compound deficiency co-treated with Blood Glucose deficiency co-treated with Particulate Matter] results in decreased expression of PARPBP mRNA (PMID 33729688)
- [dan-shen root extract co-treated with Andrographis paniculata extract] inhibits the reaction [[the compound deficiency co-treated with Blood Glucose deficiency co-treated with Particulate Matter] results in decreased expression of PBK mRNA] (PMID 33729688)
- [the compound deficiency co-treated with Blood Glucose deficiency co-treated with Particulate Matter] results in decreased expression of PBK mRNA (PMID 33729688)
- [dan-shen root extract co-treated with Andrographis paniculata extract] inhibits the reaction [[the compound deficiency co-treated with Blood Glucose deficiency co-treated with Particulate Matter] results in decreased expression of PCLAF mRNA] (PMID 33729688)
- [the compound deficiency co-treated with Blood Glucose deficiency co-treated with Particulate Matter] results in decreased expression of PCLAF mRNA (PMID 33729688)
- [2-(4-morpholinyl)-8-phenyl-4H-1-benzopyran-4-one co-treated with kaempferol] inhibits the reaction [the compound deficiency results in increased expression of PCNA protein] (PMID 36940862)
- 2-(4-morpholinyl)-8-phenyl-4H-1-benzopyran-4-one inhibits the reaction [the compound deficiency results in increased expression of PCNA protein] (PMID 36940862)
- kaempferol inhibits the reaction [the compound deficiency results in increased expression of PCNA mRNA] (PMID 36940862)
- kaempferol inhibits the reaction [the compound deficiency results in increased expression of PCNA protein] (PMID 36940862)
- Sildenafil Citrate inhibits the reaction [the compound deficiency results in increased expression of PCNA mRNA] (PMID 36940862)
- Sildenafil Citrate inhibits the reaction [the compound deficiency results in increased expression of PCNA protein] (PMID 36940862)
- [the compound deficiency co-treated with Blood Glucose deficiency co-treated with Particulate Matter] results in increased expression of PCSK1 mRNA (PMID 33729688)
- Quercetin inhibits the reaction [the compound deficiency results in increased expression of PDGFRA mRNA] (PMID 26476374)
- [the compound deficiency co-treated with Blood Glucose deficiency co-treated with Particulate Matter] results in increased expression of PDPN mRNA (PMID 33729688)
- [the compound deficiency co-treated with Blood Glucose deficiency co-treated with Particulate Matter] results in decreased expression of PDPR mRNA (PMID 33729688)
- [the compound deficiency co-treated with Blood Glucose deficiency co-treated with Particulate Matter] results in decreased expression of PER2 mRNA (PMID 33729688)
- [dan-shen root extract co-treated with Andrographis paniculata extract] inhibits the reaction [[the compound deficiency co-treated with Blood Glucose deficiency co-treated with Particulate Matter] results in decreased expression of PER3 mRNA] (PMID 33729688)
- [the compound deficiency co-treated with Blood Glucose deficiency co-treated with Particulate Matter] results in decreased expression of PER3 mRNA (PMID 33729688)
- [the compound deficiency co-treated with Blood Glucose deficiency co-treated with Particulate Matter] results in decreased expression of PERM1 mRNA (PMID 33729688)
- [the compound deficiency co-treated with Blood Glucose deficiency co-treated with Particulate Matter] results in increased expression of PFKP mRNA (PMID 33729688)
- [the compound deficiency co-treated with Blood Glucose deficiency co-treated with Particulate Matter] results in increased expression of PGF mRNA (PMID 33729688)
- [the compound deficiency co-treated with Blood Glucose deficiency co-treated with Particulate Matter] results in increased expression of PGLYRP1 mRNA (PMID 33729688)
- [the compound deficiency co-treated with Blood Glucose deficiency co-treated with Particulate Matter] results in increased expression of PHF24 mRNA (PMID 33729688)
- MK 2206 promotes the reaction [PHLDA3 protein promotes the reaction [[the compound deficiency co-treated with the compound] results in increased expression of TNF protein]] (PMID 34351043)
- [[the compound deficiency co-treated with Blood Glucose deficiency] co-treated with [the compound co-treated with Blood Glucose]] results in increased expression of PHLDA3 mRNA (PMID 34351043)
- [[the compound deficiency co-treated with Blood Glucose deficiency] co-treated with [the compound co-treated with Blood Glucose]] results in increased expression of PHLDA3 protein (PMID 34351043)
- [the compound deficiency co-treated with the compound] results in increased expression of PHLDA3 mRNA (PMID 34351043)
- [the compound deficiency co-treated with the compound] results in increased expression of PHLDA3 protein (PMID 34351043)
- PHLDA3 protein promotes the reaction [[[the compound deficiency co-treated with Blood Glucose deficiency] co-treated with [the compound co-treated with Blood Glucose]] results in increased expression of TNF protein] (PMID 34351043)
- PHLDA3 protein promotes the reaction [[the compound deficiency co-treated with the compound] results in increased expression of TNF protein] (PMID 34351043)
- [Thiazoles analog binds to indoline analog] promotes the reaction [PHLDA3 protein promotes the reaction [[the compound deficiency co-treated with the compound] results in increased expression of TNF protein]] (PMID 34351043)

Compound: Oxygen (MeSH D010100)
